Organism: Bos taurus
Type: enzyme
EC: 2.3.2.13
General function: Involved in acyltransferase activity
Specific function: Factor XIII is activated by thrombin and calcium ion to a transglutaminase that catalyzes the formation of gamma-glutamyl-epsilon-lysine cross-links between fibrin chains, thus stabilizing the fibrin clot. Also cross-link alpha-2-plasmin inhibitor, or fibronectin, to the alpha chains of fibrin.

Associated metabolites:
Calcium; L-Glutamine

Protein: Coagulation factor XIII A chain (gene F13A1, UniProt P12260, BMDBP00854)